The role of tetrahydrobiopterin in inflammation and cardiovascular disease
The role of tetrahydrobiopterin in inflammation and cardiovascular disease. Eileen McNeill, et al. Thromb Haemost. ;108(5):832-839. PMC5238931, F1

A) When BH4 levels are sufficient oxidation of L-arginine is coupled with the reduction of molecular oxygen to form NO and L-citrulline. When BH4 levels become limiting, due to either a reduced biosynthesis or due to oxidative loss, NOS enzymes become uncoupled and superoxide is produced as an alternative product of the enzyme. This production of superoxide can cause a further oxidative loss of BH4 potentiating a state of oxidative stress in the vasculature. B) BH4 is produced from GTP by a multi-step enzyme pathway. GTPCH is the rate-limiting enzyme in the majority of cells in the de novo production of BH4. BH4 is susceptible to oxidation, due to production of ROS from uncoupled eNOS or other ROS producing enzymes. BH4 can be reformed from the oxidised form, BH2, by the action of a salvage pathway, dependent on dihydrofolate reductase.
